Reaction: 2 Fe(II)-[cytochrome b5] (MNXM1090125) + CMP-N-acetyl-beta-neuraminate (MNXM1103953) + O2 (MNXM735438) = 2 Fe(III)-[cytochrome b5] (MNXM1090126) + CMP-N-glycoloyl-beta-neuraminate (MNXM1104124) + H2O (WATER)
Not balanced or not checked.

The same reaction in each source database:
- Rhea: CMP-N-acetyl-beta-neuraminate + 2 Fe(II)-[cytochrome b5] + O2 + 2 H(+) = CMP-N-glycoloyl-beta-neuraminate + 2 Fe(III)-[cytochrome b5] + H2O

Names: CMP-N-acetylneuraminate monooxygenase
EC numbers: 1.14.18.2 (CMP-N-acetylneuraminate monooxygenase)
Source identifiers: Rhea 16145
MetaNetX MNXR165780
